TRPP complex
Organism: Caenorhabditis elegans
Complex Portal accession: CPX-3887
Also called: Polycystin complex; lov-1/pkd-2 complex; Transient receptor potential polycystin (TRPP) complex

Probable sensory receptor that localizes to sensory cilia of male-specific sensory neurons and is involved in several aspects of male mating behaviour. Is thus required for male reproduction. The localisation of the complex is regulated by the inositol polyphosphate 5-phosphatase cil-1 (P34370).

Gene Ontology: sensory dendrite (GO:0071683); regulation of male mating behavior (GO:1902435)

Components:
- lov-1 (Location of vulva defective 1, UniProt Q09624)
- pkd-2 (Polycystin-2, UniProt Q9U1S7)

Evidence: biological system reconstruction evidence based on inference from background scientific knowledge used in manual assertion (ECO:0005547)
References: PMID 10517638, PMID 19781942, PMID 11553327